7alpha,11beta-dimethyl-19-nortestosterone
Homo sapiens, Comparative Toxicogenomics Database, MeSH C501167

7alpha,11beta-dimethyl-19-nortestosterone results in increased activity of protein:
- AR (PMID 16497801)

7alpha,11beta-dimethyl-19-nortestosterone binds to protein:
- PGR (PMID 16497801)
